ATP synthase subunit delta, mitochondrial (ATP16, YDL004W, UniProt Q12165); also called F-ATPase delta subunit

Organism: Saccharomyces cerevisiae S288C
Location: Mitochondrion. Mitochondrion inner membrane
General function: Energy production and conversion
Specific function: Mitochondrial membrane ATP synthase (F(1)F(0) ATP synthase or Complex V) produces ATP from ADP in the presence of a proton gradient across the membrane which is generated by electron transport complexes of the respiratory chain. F-type ATPases consist of two structural domains, F(1) - containing the extramembraneous catalytic core, and F(0) - containing the membrane proton channel, linked together by a central stalk and a peripheral stalk. During catalysis, ATP turnover in the catalytic domain of F(1) is coupled via a rotary mechanism of the central stalk subunits to proton translocation. Part of the complex F(1) domain and of the central stalk which is part of the complex rotary element. Rotation of the central stalk against the surrounding alpha(3)beta(3) subunits leads to hydrolysis of ATP in three separate catalytic sites on the beta subunits

Gene Ontology
Component: proton-transporting ATP synthase complex, catalytic core F(1); macromolecular complex; protein complex; proton-transporting two-sector ATPase complex, catalytic domain
Function: transporter activity; transmembrane transporter activity; substrate-specific transmembrane transporter activity; ion transmembrane transporter activity; cation transmembrane transporter activity; proton-transporting ATPase activity, rotational mechanism; inorganic cation transmembrane transporter activity; hydrogen ion transporting ATP synthase activity, rotational mechanism; monovalent inorganic cation transmembrane transporter activity; hydrogen ion transmembrane transporter activity
Process: nucleoside phosphate metabolic process; nucleotide metabolic process; purine nucleotide metabolic process; metabolic process; purine nucleotide biosynthetic process; purine nucleoside triphosphate biosynthetic process; purine ribonucleoside triphosphate biosynthetic process; ATP biosynthetic process; ATP synthesis coupled proton transport; nitrogen compound metabolic process; cellular nitrogen compound metabolic process; nucleobase, nucleoside, nucleotide and nucleic acid metabolic process; nucleobase, nucleoside and nucleotide metabolic process

References
PMID 8026496, PMID 9169867, PMID 17322287, PMID 17761666, PMID 10576729